Reaction: S-adenosyl-L-methionine:[protein]-L-arginine N-methyltransferase ([protein]-N5-methyl-L-arginine-forming)
KEGG reaction R11221

Equation
S-Adenosyl-L-methionine + Protein-L-arginine <=> S-Adenosyl-L-homocysteine + Protein N5-methyl-L-arginine

Compounds
* S-Adenosyl-L-methionine (C00019, C15H22N6O5S)
* S-Adenosyl-L-homocysteine (C00021, C14H20N6O5S)
* Protein-L-arginine (C00613, C7H13N5O2R2)
* Protein N5-methyl-L-arginine (C21190, C8H15N5O2R2)

Substrate-product pairs
* S-Adenosyl-L-methionine / S-Adenosyl-L-homocysteine (RC00003)
* Protein-L-arginine / Protein N5-methyl-L-arginine (RC00614)

Enzymes
* type IV protein arginine methyltransferase (EC 2.1.1.322)

Orthologs
* type IV protein arginine methyltransferase (RMT2, K18477): budding yeast RMT2; Arabidopsis AT5G65860

Cross-references
* RHEA: 48119
